Pullulanase A (gene SPUA, UniProt A0A0H2ZL64, HMDBP12360); also called Alpha-dextrin endo-1,6-alpha-glucosidase, Pullulan 6-glucanohydrolase

Organism: Streptococcus pneumoniae D39
EC: 3.2.1.41
Specific function: Virulence factor (PubMed:17041037). Involved in the degradation of glycogen of the mammalian host cells. Hydrolyzes the alpha-1,6-branchpoints of glycogen. Hydrolyzes pullulan. Does not hydrolyze dextran. Binds to mouse lung alveolar type II cells that are rich in glycogen stores. Is an alpha-glucan-specific carbohydrate-binding protein, which binds to amylose (pure alpha-(1,4)-linked glucose), amylopectin (alpha-(1,4)-linked glucose with alpha-(1,6) branch points), pullulan (linear polymer of mixed alpha-(1,4)- and alpha-(1,6)-linked glucose) and glycogen (similar to amylopectin with more frequent alpha-(1,6) branch points) in vitro. Does not bind to dextran (a linear polymer of alpha-(1,6)-linked glucose) (By similarity).
Domains: Alpha-amylase (PF00128), Isoamylase_N (PF02922), Gram_pos_anchor (PF00746), YSIRK_signal (PF04650), PUD (PF03714), SpuA_C (PF18033)

Associated metabolites
Dextran

Gene Ontology
Biological process: pathogenesis; carbohydrate metabolic process
Cellular component: cell wall; cell surface; extracellular region
Molecular function: pullulanase activity; metal ion binding; carbohydrate binding

References
PMID 21565699, PMID 17041037